Polycyclic aromatic hydrocarbon degradation

ModelSEED model template for Gram-positive bacteria, version 7. Each reaction is followed by the functional roles that bring it into a model.

NADH + O2 + 2 H+ + SALC => H2O + NAD + CO2 + Catechol (rxn00589; conditional)
  requires: Salicylate hydroxylase (EC 1.14.13.1)
H+ + 3,4-Dihydroxyphthalate => CO2 + Protocatechuate (rxn01195; conditional)
H+ + 4,5-Dihydroxyphthalate => CO2 + Protocatechuate (rxn01196; conditional)
H2O + Dihydrocoumarin <=> H+ + Melilotate (rxn02621; conditional)
NADH + O2 + H+ + Terephthalate => NAD + Terephthalate-1,2-cis-dihydrodiol (rxn03490; conditional)
NAD + Terephthalate-1,2-cis-dihydrodiol => NADH + CO2 + Protocatechuate (rxn01194; conditional)
H+ + 4-Hydroxyphthalate => CO2 + 3-Hydroxybenzoate (rxn03676; conditional)
O2 + 2 2-Formyl-1-indanone => 2 CO2 + 2 Indanone (rxn03829; gapfilling)
O2 + Fluorene => 3,4-Dihydroxyfluorene (rxn03830; gapfilling)
O2 + 3,4-Dihydroxyfluorene => H+ + 2-Hydroxy-4-(1-oxo-1,3-dihydro-2H-inden-2-ylidene)-but-2-enoic acid (rxn03710; gapfilling)
O2 + Fluorene => 1,2-Dihydroxyfluorene (rxn03831; gapfilling)
O2 + 1,2-Dihydroxyfluorene => H+ + 2-Hydroxy-4-(2-oxo-1,3-dihydro-2H-inden-1-ylidene)but-2-enoic acid (rxn03712; gapfilling)
H2O + 2-Hydroxy-4-(2-oxo-1,3-dihydro-2H-inden-1-ylidene)but-2-enoic acid <=> Pyruvate + 1-Formyl-2-indanone (rxn03833; gapfilling)
H2O + 2-Hydroxy-4-(1-oxo-1,3-dihydro-2H-inden-2-ylidene)-but-2-enoic acid <=> Pyruvate + 2-Formyl-1-indanone (rxn03827; gapfilling)
3,4-Dihydroxy-3,4-dihydro-9-fluorenone <=> H2O + 4-Hydroxy-9-fluorenone (rxn03832; gapfilling)
2-Hydroxy-2H-benzo[h]chromene-2-carboxylate <=> cis-4-(1'-Hydroxynaphth-2'-yl)-2-oxobut-3-enoate (rxn03914; conditional)
H2O + cis-4-(1'-Hydroxynaphth-2'-yl)-2-oxobut-3-enoate <=> Pyruvate + 1-Hydroxy-2-naphthaldehyde (rxn03920; conditional)
H2O + NAD + 1-Hydroxy-2-naphthaldehyde <=> NADH + 2 H+ + 1-Hydroxy-2-naphthoate (rxn03921; conditional)
NADH + O2 + 2 H+ + 1-Hydroxy-2-naphthoate => H2O + NAD + CO2 + 1,2-Naphthalenediol (rxn03906; conditional)
  requires: Salicylate hydroxylase (EC 1.14.13.1)
NADH + O2 + H+ + Phenanthrene => H2O + NAD + Phenanthrene-9,10-oxide (rxn03925; conditional)
H2O + Phenanthrene-9,10-oxide <=> trans-9(S),10(S)-Dihydrodiolphenanthrene (rxn03929; conditional)
trans-9(S),10(S)-Dihydrodiolphenanthrene <=> H2O + 9-Phenanthrol (rxn07522; gapfilling)
NADH + O2 + H+ + Phenanthrene => H2O + NAD + Phenanthrene-1,2-oxide (rxn03926; conditional)
Phenanthrene-1,2-oxide <=> 1-Phenanthrol (rxn03928; gapfilling)
NADH + O2 + H+ + Phenanthrene => H2O + NAD + 1-Phenanthrol (rxn03927; conditional)
NADH + O2 + H+ + Phenanthrene => NAD + (+)-cis-3,4-Dihydrophenanthrene-3,4-diol (rxn06984; gapfilling)
NAD + (+)-cis-3,4-Dihydrophenanthrene-3,4-diol <=> NADH + H+ + Phenanthrene-3,4-diol (rxn02899; conditional)
O2 + Phenanthrene-3,4-diol => H+ + 2-Hydroxy-2H-benzo[h]chromene-2-carboxylate (rxn03922; gapfilling)
O2 + 3-Hydroxy-2-naphthoate => H+ + 3-[6-(Carboxymethylene)cyclohexa-2,4-dien-1-ylidene]-2-oxopropanate (rxn07505; gapfilling)
NAD + 1,2-Dihydrophthalic acid <=> NADH + H+ + Phthalate (rxn07517; conditional)
NADH + O2 + H+ + Phthalate => NAD + Phthalate-4,5-cis-dihydrodiol (rxn02593; conditional)
NAD + Phthalate-4,5-cis-dihydrodiol <=> NADH + H+ + 4,5-Dihydroxyphthalate (rxn03587; conditional)
NADH + O2 + H+ + Anthracene => NAD + cis-1,2-Anthracenediol (rxn07518; conditional)
NAD + cis-1,2-Anthracenediol <=> NADH + H+ + 1,2-Anthracenediol (rxn07519; conditional)
O2 + 1,2-Anthracenediol => H+ + 4-(3-Hydroxy-2-naphthyl)-2-oxobut-3-enoic acid (rxn07515; gapfilling)
O2 + 2,3-Dihydroxy-2'-carboxybiphenyl => H+ + 2-Hydroxy-6-oxo-6-(2-carboxyphenyl)-hexa-2,4-dienoate (rxn07608; gapfilling)
H2O + 2-Hydroxy-6-oxo-6-(2-carboxyphenyl)-hexa-2,4-dienoate <=> H+ + Oxopent-4-enoate + Phthalate (rxn07609; conditional)
NADH + O2 + H+ + Fluorene => H2O + NAD + 9-Fluorenol (rxn11654; conditional)
NAD + 9-Fluorenol <=> NADH + H+ + 9-Fluorenone (rxn03651; conditional)
NADP + 9-Fluorenol <=> NADPH + H+ + 9-Fluorenone (rxn03652; conditional)
NADH + O2 + H+ + Fluorene => NAD + (+)-(1R,2S)-cis-3,4-Dihydroxy-3,4-dihyd (rxn11655; conditional)
H2O + NAD + o-Formylbenzoic acid <=> NADH + 2 H+ + Phthalate (rxn03915; conditional)
O2 + 1-Hydroxy-2-naphthoate => H+ + cis-2'-Carboxybenzalpyruvate (rxn07472; conditional)
H2O + cis-2'-Carboxybenzalpyruvate <=> Pyruvate + o-Formylbenzoic acid (rxn07527; conditional)
O2 + 1,2-Anthracenediol => 2 H+ + 3-(2-Carboxyvinyl)naphthalene-2-carboxylic acid (rxn07516; gapfilling)
Phenanthrene-9,10-oxide <=> 9-Phenanthrol (rxn07521; gapfilling)